Left side:
- tetracosenoyl-CoA [C24:1-CoA(4−)]: CHEBI:74146; formula C45H76N7O17P3S, charge -4; SMILES *C(=O)SCCNC(=O)CCNC(=O)[C@H](O)C(C)(C)COP(=O)([O-])OP(=O)([O-])OC[C@H]1O[C@@H](n2cnc3c(N)ncnc32)[C@H](O)[C@@H]1OP(=O)([O-])[O-]
- sphing-4-enine [sphingosine(1+)]: CHEBI:57756; formula C18H38NO2, charge 1; SMILES CCCCCCCCCCCCC/C=C/[C@@H](O)[C@@H]([NH3+])CO
Right side:
- N-(tetracosenoyl)-sphing-4-enine [N-tetracosenoylsphingosine]: CHEBI:74457; formula C42H81NO3, charge 0; SMILES *C(=O)N[C@@H](CO)[C@H](O)/C=C/CCCCCCCCCCCCC
- CoA [coenzyme A(4−)]: CHEBI:57287; formula C21H32N7O16P3S, charge -4; SMILES CC(C)(COP(=O)([O-])OP(=O)([O-])OC[C@H]1O[C@@H](n2cnc3c(N)ncnc32)[C@H](O)[C@@H]1OP(=O)([O-])[O-])[C@@H](O)C(=O)NCCC(=O)NCCS
- H(+) [hydron]: CHEBI:15378; formula H, charge 1; SMILES [H+]
Reaction SMILES (left to right): *C(=O)SCCNC(=O)CCNC(=O)[C@H](O)C(C)(C)COP(=O)([O-])OP(=O)([O-])OC[C@H]1O[C@@H](N2C=NC3=C2N=CN=C3N)[C@H](O)[C@@H]1OP(=O)([O-])[O-].CCCCCCCCCCCCC/C=C/[C@@H](O)[C@@H]([NH3+])CO>>*C(=O)N[C@@H](CO)[C@H](O)/C=C/CCCCCCCCCCCCC.CC(C)(COP(=O)([O-])OP(=O)([O-])OC[C@H]1O[C@@H](N2C=NC3=C2N=CN=C3N)[C@H](O)[C@@H]1OP(=O)([O-])[O-])[C@@H](O)C(=O)NCCC(=O)NCCS.[H+]
Status: approved, chemically balanced.

Enzymes curated in Swiss-Prot (4 proteins, 3 organisms):
- Homo sapiens (Human): CERS2, Ceramide synthase 2 (Q96G23; physiological direction left-to-right; experimental; PMID:20937905)
- Mus musculus (Mouse): Cers2, Ceramide synthase 2 (Q924Z4; physiological direction left-to-right; experimental; PMID:38961186); Cers5, Ceramide synthase 5 (Q9D6K9; physiological direction left-to-right; curator inference; PMID:38961186)
- Bos taurus (Bovine): CERS2, Ceramide synthase 2 (Q3ZBF8; physiological direction left-to-right; by similarity)

Literature: PMID:20937905

These participants make up RHEA:37123: tetracosenoyl-CoA + sphing-4-enine = N-(tetracosenoyl)-sphing-4-enine + CoA + H(+)
Gene Ontology function: GO:0050291 sphingosine N-acyltransferase activity
Specific form of: sphing-4-enine + a fatty acyl-CoA = an N-acylsphing-4-enine + CoA + H(+) (RHEA:23768)
General form of 1 reaction(s):
- (15Z)-tetracosenoyl-CoA + sphing-4-enine = N-(15Z-tetracosenoyl)-sphing-4-enine + CoA + H(+) (RHEA:37111)
